Reaction: cis-octadec-9-enal + NADP(+) + CoA = (9Z)-octadecenoyl-CoA + NADPH
Not balanced or not checked.

The same reaction in each source database:
- ModelSEED: NADPH + cis-octadec-9-enoyl-coa = NADP + CoA + cis-octadec-9-enal

Names: fatty acyl-coa reductase (c18:1(c9)); C18:1(C9)-COA-REDUCTASE-RXN

Source identifiers: ModelSEED rxn12356
MetaNetX MNXR136930
